Organisms with evidence: Ocimum basilicum, Zea mays, Camptotheca acuminata, Perilla frutescens, Camphora tenuipilis, Perilla frutescens var. hirtella, Catharanthus roseus, Nepeta racemosa
Source: MetaCyc
The source copy stores no step order; order and directions below are inferred from shared metabolites.

Reaction steps:
1. geranyl diphosphate + H2O => geraniol + diphosphate (EC 3.1.7.11)
   enzyme: geraniol synthase [Ocimum basilicum], encoded by GES (Q6USK1); activated by Mn2+
   enzyme: geraniol synthase [Zea mays], encoded by TPS1 (GRMZM2G049538)
   enzyme: geraniol synthase [Camptotheca acuminata], encoded by GES (A0A109P1X1); cofactors: Mg2+, Mn2+
   enzyme: P-geraniol synthase [Perilla frutescens], encoded by PfTps-PL (Q308N0)
   enzyme: geraniol synthase [Cinnamomum tenuipile], encoded by GES (Q8GUE4); cofactors: Mn2+, Mg2+
   enzyme: C-geranial synthase [Perilla citriodora], encoded by PcTps-C (Q4JHG3); cofactors: Mg2+
2. geraniol + oxygen + a reduced [NADPH-hemoprotein reductase] => (6E)-8-hydroxygeraniol + an oxidized [NADPH-hemoprotein reductase] + H2O (EC 1.14.14.83)
   enzyme: geraniol 10-hydroxylase [Catharanthus roseus], encoded by CYP76B6 (Q8VWZ7)
3. (6E)-8-hydroxygeraniol + NADP+ => (6E)-8-oxogeraniol + NADPH + H+ (EC 1.1.1.-)
   enzyme: NADPH-10-oxogeraniol dehydrogenase, gene not recorded (protein acyclic monoterpene primary alcohol oxidoreductase + acyclic monoterpene primary alcohol oxidoreductase); cofactors: Zn2+
4. (6E)-8-oxogeraniol + NADP+ => (6E)-8-oxogeranial + NADPH + H+ (EC 1.1.1.-)
   enzyme: acyclic monoterpene primary alcohol oxidoreductase [Catharanthus roseus], encoded by 10HGO (Q6V4H0)
5. (6E)-8-hydroxygeraniol + NADP+ => (6E)-8-hydroxygeranial + NADPH + H+ (EC 1.1.1.-)
   enzyme: 10-hydroxygeraniol oxidoreductase, gene not recorded (protein acyclic monoterpene primary alcohol oxidoreductase + acyclic monoterpene primary alcohol oxidoreductase); cofactors: Zn2+
   follows step 2
6. (6E)-8-hydroxygeranial + NADP+ => (6E)-8-oxogeranial + NADPH + H+ (EC 1.1.1.-)
   enzyme: acyclic monoterpene primary alcohol oxidoreductase [Catharanthus roseus], encoded by 10HGO (Q6V4H0)
7. (6E)-8-oxogeranial + NAD(P)H + H+ => (S)-8-oxocitronellyl enol + NAD(P)+ (EC 1.3.1.122)
   enzyme: iridoid synthase [Nepeta racemosa], encoded by NmISY2 (A0A221J5X6)
   enzyme: (S)-8-oxocitronellyl enol synthase [Catharanthus roseus], encoded by ISY (K7WDL7); inhibited by geranate (noncompetitive)
   follows step 4
8. (S)-8-oxocitronellyl enol => (+)-cis,trans-nepetalactol (EC 5.5.1.34)
   enzyme: 8-oxocitronellyl enol cyclase, gene not recorded (protein NEPS1 subunit)
   enzyme: 8-oxocitronellyl enol cyclase [Nepeta racemosa], encoded by NEPS2, NEPS1
9. (+)-cis,trans-nepetalactol + NAD+ => (+)-cis,trans-nepetalactone + NADH + H+ (EC 1.1.1.419)
   enzyme: nepetalactol dehydrogenase, gene not recorded (protein NEPS1 subunit)
   enzyme: nepetalactol dehydrogenase [Nepeta racemosa], encoded by NEPS1
10. (S)-8-oxocitronellyl enol => (+)-cis,cis-nepetalactol (EC 5.5.1.35)
   enzyme: 8-oxocitronellyl enol cyclase, gene not recorded (protein 8-oxocitronellyl enol cyclase (cis-cis neptalactol forming) subunit)
   enzyme: 8-oxocitronellyl enol cyclase [Nepeta racemosa], encoded by NEPS3
   follows step 7
11. (+)-cis,cis-nepetalactol + NAD+ => (+)-cis,cis-nepetalactone + NADH + H+ (EC 1.1.1.419)
   enzyme: nepetalactol dehydrogenase, gene not recorded (protein NEPS1 subunit)
   enzyme: nepetalactol dehydrogenase [Nepeta racemosa], encoded by NEPS1

Genes (11): GES, TPS1, PfTps-PL, PcTps-C, CYP76B6, 10HGO, NmISY2, ISY, NEPS2, NEPS1, NEPS3

The pathway described above is: nepetalactone biosynthesis

Identifier: PWY-8069
Pathway class: Insecticide Biosynthesis
Expected taxonomic range: Nepeta
